Agmatine biosynthesis in Theobroma cacao (Cacao) (Cocoa)

Class: Amine and polyamine biosynthesis

Sub-pathway: agmatine from L-arginine
Step 1 of 1: Arginine decarboxylase, gene SPE2, UniProt O81160, EC 4.1.1.19
  L-arginine + H(+) = agmatine + CO2 [RHEA:17641]
  Cofactors: pyridoxal 5'-phosphate, Mg(2+)
